AMP biosynthesis via de novo pathway in Frankia casuarinae (strain DSM 45818 / CECT 9043 / HFP020203 / CcI3)

Class: Purine metabolism

Sub-pathway: AMP from IMP
Step 1 of 2: Adenylosuccinate synthetase, gene purA (Francci3_4368), UniProt Q2J4S8, EC 6.3.4.4
  IMP + L-aspartate + GTP = N(6)-(1,2-dicarboxyethyl)-AMP + GDP + phosphate + 2 H(+) [RHEA:15753]
  Cofactors: Mg(2+)
  Location: Cytoplasm
  Evidence for the pathway: by sequence model
